Pathway figure: The proposed albomycin biosynthetic pathway in Streptomyces sp
Paper: Biosynthesis of albomycin δ2 provides a template for assembling siderophore and aminoacyl-tRNA synthetase inhibitor conjugates. Yu Zeng, et al. ACS Chem Biol. ;7(9):1565-1575. PMC3448783, F7

Caption: The proposed albomycin biosynthetic pathway in Streptomyces sp. ATCC 700974. Three hypothetical pathways leading to the formation of the C7N amino acid are presented in .
